Curated chemical-gene interactions, Comparative Toxicogenomics Database
Organism: Sus scrofa

Interactions in context:
- the compound inhibits the reaction [NOS3 protein binds to NOS3 protein] (PMID 17762155)

Compound: Hypochlorous Acid (MeSH D006997)
